Regulator: MSX2
Type: protein
Organism: Homo sapiens
Identifier: P35548
Protein name: Homeobox protein MSX-2

Targets:
1. MSX2 up-regulates SPEN by binding. PMID 19835636
2. MSX2 down-regulates the activity of DLX2 by binding. PMID 9111364
3. MSX2 down-regulates the activity of DLX5 by binding. PMID 9111364